Cantharidin
Homo sapiens, Comparative Toxicogenomics Database, MeSH D002193

Cantharidin results in increased expression of protein:
- CAPN1, CAPN2, CASP4, CASP9, DDIT3, EIF2AK3, ENDOG, ERN1, HSPA5, TNFRSF10A, TNFRSF10B, TNFSF10 (PMID 27113412)
- ATF4, ATG3, ATG7, BECN1 (PMID 35398186)
- AHR, CYP1A1 (PMID 14644660)
- CDH1, PTEN (PMID 31945315)
- BAX (PMID 16117893)
- CASP3 (PMID 33152469)

Cantharidin results in increased expression of mRNA:
- GHET1, HULC, MALAT1, PTEN (PMID 31945315)
- ATF4, EIF2AK3, EIF2S1 (PMID 35398186)
- CASP9, DDIT3 (PMID 27113412)
- S1PR2 (PMID 32726682)

Cantharidin results in decreased expression of mRNA:
- CCAT1, H19, MDM2, PVT1 (PMID 31945315)
- CES2, DNMT1, NOS1 (PMID 32726682)
- HAMP (PMID 25633564)

Cantharidin results in decreased expression of protein:
- MMP2, MMP9, PIK3CA (PMID 31945315)
- BCL2, BIRC5 (PMID 16117893)
- CDK6, XIAP (PMID 27113412)

Cantharidin results in increased phosphorylation of protein:
- AKT1, JUN, MAPK1, MAPK3 (PMID 27113412)

Cantharidin affects the expression of mRNA:
- CDKN2B, HOTAIR (PMID 31945315)
- CES1, NOS3 (PMID 32726682)

Cantharidin results in increased cleavage of protein:
- ATF6, PARP1 (PMID 27113412)

Cantharidin analog results in decreased expression of mRNA:
- HAMP (PMID 25633564)

Cantharidin results in decreased expression of protein modified form:
- PIK3R1 (PMID 31945315)

Interactions in context:
- Cantharidin binds to and results in increased activity of AHR protein (PMID 14644660)
- Cantharidin results in increased expression of and affects the localization of AIFM1 protein (PMID 27113412)
- 4-phenylbutyric acid inhibits the reaction [Cantharidin results in increased expression of ATF4 protein] (PMID 35398186)
- 4-phenylbutyric acid inhibits the reaction [Cantharidin results in increased expression of ATG3 protein] (PMID 35398186)
- 4-phenylbutyric acid inhibits the reaction [Cantharidin results in increased expression of BECN1 protein] (PMID 35398186)
- Cantharidin results in increased cleavage of and results in increased activity of CASP3 protein (PMID 27113412)
- Cantharidin results in increased cleavage of and results in increased activity of CASP8 protein (PMID 27113412)
- Cantharidin results in increased cleavage of and results in increased activity of CASP9 protein (PMID 27113412)
- Cantharidin inhibits the reaction [caffeic acid phenethyl ester results in decreased expression of CLDN2 protein] (PMID 29597147)
- 4-phenylbutyric acid inhibits the reaction [Cantharidin results in increased expression of DDIT3 protein] (PMID 35398186)
- 4-phenylbutyric acid inhibits the reaction [Cantharidin results in increased expression of HSPA5 protein] (PMID 35398186)
- Cantharidin inhibits the reaction [TGFB1 protein results in increased phosphorylation of SMAD3 protein] (PMID 31652400)

Effects on cell and tissue processes:
- Cantharidin results in decreased activation of protein kinase B activity, in Stomach, Cell Line, Tumor (PMID 31945315)
- Cantharidin results in increased apoptotic DNA fragmentation, in Skin, Cell Line, Tumor (PMID 27113412)
- Cantharidin affects calcium ion homeostasis, in Skin, Cell Line, Tumor (PMID 27113412)
- Acetylcysteine inhibits the reaction [Cantharidin results in decreased cell population proliferation], in Skin, Cell Line, Tumor (PMID 27113412)
- benzoylcarbonyl-aspartyl-glutamyl-valyl-aspartyl-fluoromethyl ketone inhibits the reaction [Cantharidin results in decreased cell population proliferation], in Skin, Cell Line, Tumor (PMID 27113412)
- benzyloxycarbonyl-leucyl-glutamyl-histidyl-aspartic acid fluoromethyl ketone inhibits the reaction [Cantharidin results in decreased cell population proliferation], in Skin, Cell Line, Tumor (PMID 27113412)
- Cantharidin results in decreased cell population proliferation, in Skin, Cell Line, Tumor (PMID 27113412)
- Cyclosporine promotes the reaction [Cantharidin results in decreased cell population proliferation], in Skin, Cell Line, Tumor (PMID 27113412)
- Cantharidin results in decreased cellular metabolic process, in Kidney Tubules, Proximal, Cell Line, Transformed (PMID 33152469)
- Cantharidin results in increased cytochrome c biosynthetic process, in Skin, Cell Line, Tumor (PMID 27113412)
- Cantharidin results in increased lipid oxidation, in Hepatocytes, Cell Line (PMID 32726682)
- [Cantharidin results in increased lipid oxidation] which results in increased abundance of Malondialdehyde, in Hepatocytes, Cell Line (PMID 32726682)
- Cantharidin results in increased negative regulation of cell migration, in Stomach, Cell Line, Tumor (PMID 31945315)
- 4-phenylbutyric acid inhibits the reaction [Cantharidin results in increased negative regulation of cell population proliferation], in Kidney Tubules, Proximal, Epithelial Cells, Cell Line, Transformed (PMID 35398186)
- Cantharidin results in increased negative regulation of cell population proliferation, in Stomach, Cell Line, Tumor (PMID 31945315)
- Cantharidin results in increased negative regulation of cell population proliferation, in Kidney Tubules, Proximal, Epithelial Cells, Cell Line, Transformed (PMID 35398186)
- Cantharidin results in increased negative regulation of glutathione peroxidase activity, in Hepatocytes, Cell Line (PMID 32726682)
- Cantharidin results in increased negative regulation of mitotic cell cycle, in Skin, Cell Line, Tumor (PMID 27113412)
- Cantharidin results in increased negative regulation of superoxide dismutase activity, in Hepatocytes, Cell Line (PMID 32726682)
- Cantharidin affects phosphatidylcholine metabolic process, in Kidney Tubules, Proximal, Cell Line, Transformed (PMID 33152469)
- [Cantharidin affects phosphatidylcholine metabolic process] which affects the abundance of Phosphatidylcholines, in Kidney Tubules, Proximal, Cell Line, Transformed (PMID 33152469)
- Cantharidin results in increased positive regulation of apoptotic process, in Kidney Tubules, Proximal, Epithelial Cells, Cell Line, Transformed (PMID 35398186)
- Cantharidin results in increased positive regulation of autophagy, in Kidney Tubules, Proximal, Epithelial Cells, Cell Line, Transformed (PMID 35398186)
- Cantharidin analog results in increased positive regulation of cell death, in Hepatocytes, Cell Line, Tumor (PMID 25633564)
- Cantharidin results in increased positive regulation of cell death, in Hepatocytes, Cell Line, Tumor (PMID 25633564)
- Cantharidin results in increased positive regulation of cell death, in Hepatocytes, Cell Line (PMID 32726682)
- Cantharidin results in increased positive regulation of cytolysis, in Kidney Tubules, Proximal, Epithelial Cells, Cell Line, Transformed (PMID 35398186)
- 4-phenylbutyric acid inhibits the reaction [Cantharidin results in increased protein lipidation involved in autophagosome assembly], in Kidney Tubules, Proximal, Epithelial Cells, Cell Line, Transformed (PMID 35398186)
- Cantharidin results in increased protein lipidation involved in autophagosome assembly, in Kidney Tubules, Proximal, Epithelial Cells, Cell Line, Transformed (PMID 35398186)
- Cantharidin results in increased reactive oxygen species biosynthetic process, in Skin, Cell Line, Tumor (PMID 27113412)
- Cantharidin affects regulation of cellular metabolic process, in Hepatocytes, Cell Line (PMID 32726682)
- [Cantharidin affects regulation of cellular metabolic process] which results in decreased abundance of 2-Aminoadipic Acid, in Hepatocytes, Cell Line (PMID 32726682)
- [Cantharidin affects regulation of cellular metabolic process] which results in decreased abundance of 2'-deoxyadenosine, in Hepatocytes, Cell Line (PMID 32726682)
- [Cantharidin affects regulation of cellular metabolic process] which results in decreased abundance of 5'-methylthioadenosine, in Hepatocytes, Cell Line (PMID 32726682)
- [Cantharidin affects regulation of cellular metabolic process] which results in decreased abundance of Acetylglucosamine, in Hepatocytes, Cell Line (PMID 32726682)
- [Cantharidin affects regulation of cellular metabolic process] which results in decreased abundance of alpha-aminobutyric acid, in Hepatocytes, Cell Line (PMID 32726682)
- [Cantharidin affects regulation of cellular metabolic process] which results in decreased abundance of Chenodeoxycholic Acid, in Hepatocytes, Cell Line (PMID 32726682)
- [Cantharidin affects regulation of cellular metabolic process] which results in decreased abundance of Choline, in Hepatocytes, Cell Line (PMID 32726682)
- [Cantharidin affects regulation of cellular metabolic process] which results in decreased abundance of Creatine, in Hepatocytes, Cell Line (PMID 32726682)
- [Cantharidin affects regulation of cellular metabolic process] which results in decreased abundance of Cystathionine, in Hepatocytes, Cell Line (PMID 32726682)
- [Cantharidin affects regulation of cellular metabolic process] which results in decreased abundance of Cysteine, in Hepatocytes, Cell Line (PMID 32726682)
- [Cantharidin affects regulation of cellular metabolic process] which results in decreased abundance of Cystine, in Hepatocytes, Cell Line (PMID 32726682)
- [Cantharidin affects regulation of cellular metabolic process] which results in decreased abundance of deoxyinosine, in Hepatocytes, Cell Line (PMID 32726682)
- [Cantharidin affects regulation of cellular metabolic process] which results in decreased abundance of dimethylglycine, in Hepatocytes, Cell Line (PMID 32726682)
- [Cantharidin affects regulation of cellular metabolic process] which results in decreased abundance of gamma-glutamylcysteine, in Hepatocytes, Cell Line (PMID 32726682)
- [Cantharidin affects regulation of cellular metabolic process] which results in decreased abundance of gamma-guanidinobutyric acid, in Hepatocytes, Cell Line (PMID 32726682)
- [Cantharidin affects regulation of cellular metabolic process] which results in decreased abundance of Glutamic Acid, in Hepatocytes, Cell Line (PMID 32726682)
- [Cantharidin affects regulation of cellular metabolic process] which results in decreased abundance of Glutathione, in Hepatocytes, Cell Line (PMID 32726682)
- [Cantharidin affects regulation of cellular metabolic process] which results in decreased abundance of Homocysteine, in Hepatocytes, Cell Line (PMID 32726682)
- [Cantharidin affects regulation of cellular metabolic process] which results in decreased abundance of hypotaurine, in Hepatocytes, Cell Line (PMID 32726682)
- [Cantharidin affects regulation of cellular metabolic process] which results in decreased abundance of Hypoxanthine, in Hepatocytes, Cell Line (PMID 32726682)
- [Cantharidin affects regulation of cellular metabolic process] which results in decreased abundance of indoleacetic acid, in Hepatocytes, Cell Line (PMID 32726682)
- [Cantharidin affects regulation of cellular metabolic process] which results in decreased abundance of Inosine, in Hepatocytes, Cell Line (PMID 32726682)
- [Cantharidin affects regulation of cellular metabolic process] which results in decreased abundance of Kynurenine, in Hepatocytes, Cell Line (PMID 32726682)
- [Cantharidin affects regulation of cellular metabolic process] which results in decreased abundance of malic acid, in Hepatocytes, Cell Line (PMID 32726682)
- [Cantharidin affects regulation of cellular metabolic process] which results in decreased abundance of N-acetylaspartate, in Hepatocytes, Cell Line (PMID 32726682)
- [Cantharidin affects regulation of cellular metabolic process] which results in decreased abundance of NAD, in Hepatocytes, Cell Line (PMID 32726682)
- [Cantharidin affects regulation of cellular metabolic process] which results in decreased abundance of Niacin, in Hepatocytes, Cell Line (PMID 32726682)
- [Cantharidin affects regulation of cellular metabolic process] which results in decreased abundance of Ornithine, in Hepatocytes, Cell Line (PMID 32726682)
- [Cantharidin affects regulation of cellular metabolic process] which results in decreased abundance of Orotic Acid, in Hepatocytes, Cell Line (PMID 32726682)
- [Cantharidin affects regulation of cellular metabolic process] which results in decreased abundance of Pantothenic Acid, in Hepatocytes, Cell Line (PMID 32726682)
- [Cantharidin affects regulation of cellular metabolic process] which results in decreased abundance of picolinic acid, in Hepatocytes, Cell Line (PMID 32726682)
- [Cantharidin affects regulation of cellular metabolic process] which results in decreased abundance of S-Adenosylmethionine, in Hepatocytes, Cell Line (PMID 32726682)
- [Cantharidin affects regulation of cellular metabolic process] which results in decreased abundance of Taurine, in Hepatocytes, Cell Line (PMID 32726682)
- [Cantharidin affects regulation of cellular metabolic process] which results in decreased abundance of Uridine Diphosphate N-Acetylgalactosamine, in Hepatocytes, Cell Line (PMID 32726682)
- [Cantharidin affects regulation of cellular metabolic process] which results in decreased abundance of Xylitol, in Hepatocytes, Cell Line (PMID 32726682)
- Cantharidin affects regulation of mitochondrial membrane potential, in Skin, Cell Line, Tumor (PMID 27113412)
- Cantharidin results in increased release of cytochrome c from mitochondria, in Skin, Cell Line, Tumor (PMID 27113412)
- 4-phenylbutyric acid inhibits the reaction [Cantharidin results in increased response to endoplasmic reticulum stress], in Kidney Tubules, Proximal, Epithelial Cells, Cell Line, Transformed (PMID 35398186)
- Cantharidin results in increased response to endoplasmic reticulum stress, in Kidney Tubules, Proximal, Epithelial Cells, Cell Line, Transformed (PMID 35398186)
- Cantharidin affects sphingomyelin metabolic process, in Kidney Tubules, Proximal, Cell Line, Transformed (PMID 33152469)
- [Cantharidin affects sphingomyelin metabolic process] which affects the abundance of Sphingomyelins, in Kidney Tubules, Proximal, Cell Line, Transformed (PMID 33152469)
